# PdxR2 regulon

Organism: Actinosynnema mirum DSM 43827
Source: RegPrecise 3
Regulator type: Transcription factor
Size: 2 genes in 2 operons
Method: comparative genomics reconstruction; positions are relative to the first gene's start codon

Regulated operons:
Operon pdxO
  Site: AGTGGCATCC-(14)-ATTGGCACTT-(4)-GGGTGCCACT at -68 (score 13.7)
  pdxO (Amir_5990): Pyridoxamine 5'-phosphate oxidase-related, FMN-binding
Operon pdxS
  Site: AGTGGACTGC-(14)-ATTGGCTCCT-(4)-GCGGGCCACG at -104 (score 11.4)
  pdxS (Amir_2108): Pyridoxine biosynthesis glutamine amidotransferase, synthase subunit (EC 2.4.2.-)

Biological process: Pyridoxine biosynthesis
Effector: Pyridoxal-5-phosphate
Regulator family: GntR/MocR
Regulator locus tag: Amir_5991
Regulog: PdxR2 - Frankineae/Propionibacterineae/Pseudonocardiaceae
